Reaction: O2 + 2-Oxoglutarate + 4-Trimethylammoniobutanoate <-> CO2 + Succinate + Carnitine (SABIO-RK)

Homo sapiens: gamma-butyrobetaine dioxygenase (EC 1.14.11.1), BBOX1 (O75936). Source: Multiple forms of gamma-butyrobetaine hydroxylase (EC 1.14.11.1) (PMID 6497835).
  - O2 + 2-Oxoglutarate + 4-Trimethylammoniobutanoate => Succinate + Carnitine + CO2; tissue kidney; activated by Fe2+; rate law Michaelis-Menten; pH 6.5, 37 °C; concentration(2-Oxoglutarate) 0 to 0.0014 M, Vmax 2.9e-05 katal g^-1, concentration(4-Trimethylammoniobutanoate) 0.0014 M, concentration(Fe2+) 0.0006 M, Km(2-Oxoglutarate) 0.0001 M
  - O2 + 4-Trimethylammoniobutanoate + 2-Oxoglutarate => CO2 + Succinate + Carnitine; tissue kidney; activated by Fe2+; rate law Michaelis-Menten; pH 6.5, 37 °C; Km(2-Oxoglutarate) 0.00013 M, concentration(Fe2+) 0.0006 M, Vmax 2.4e-05 katal g^-1, concentration(4-Trimethylammoniobutanoate) 0.0014 M, concentration(2-Oxoglutarate) 0 to 0.0014 M
  - 2-Oxoglutarate + 4-Trimethylammoniobutanoate + O2 => Carnitine + CO2 + Succinate; tissue kidney; activated by Fe2+; rate law Michaelis-Menten; pH 6.5, 37 °C; concentration(2-Oxoglutarate) 0 to 0.0014 M, Vmax 1.7e-05 katal g^-1, concentration(4-Trimethylammoniobutanoate) 0.0014 M, concentration(Fe2+) 0.0006 M, Km(2-Oxoglutarate) 0.00011 M
  - 2-Oxoglutarate + 4-Trimethylammoniobutanoate + O2 => Succinate + Carnitine + CO2; tissue kidney; activated by Fe2+; rate law Michaelis-Menten; pH 6.5, 37 °C; concentration(4-Trimethylammoniobutanoate) 0 to 0.0014 M, concentration(2-Oxoglutarate) 0.0007 M, Km(4-Trimethylammoniobutanoate) 0.00013 M, Vmax 2.9e-05 katal g^-1, concentration(Fe2+) 0.0006 M
  - 4-Trimethylammoniobutanoate + 2-Oxoglutarate + O2 => CO2 + Succinate + Carnitine; tissue kidney; activated by Fe2+; rate law Michaelis-Menten; pH 6.5, 37 °C; Km(4-Trimethylammoniobutanoate) 0.00011 M, concentration(Fe2+) 0.0006 M, concentration(2-Oxoglutarate) 0.0007 M, Vmax 2.4e-05 katal g^-1, concentration(4-Trimethylammoniobutanoate) 0 to 0.0014 M
  - 2-Oxoglutarate + 4-Trimethylammoniobutanoate + O2 => Succinate + CO2 + Carnitine; tissue kidney; activated by Fe2+; rate law Michaelis-Menten; pH 6.5, 37 °C; Km(4-Trimethylammoniobutanoate) 0.00013 M, concentration(2-Oxoglutarate) 0.0007 M, concentration(Fe2+) 0.0006 M, Vmax 1.7e-05 katal g^-1, concentration(4-Trimethylammoniobutanoate) 0 to 0.0014 M
  - 2-Oxoglutarate + O2 + 4-Trimethylammoniobutanoate => Carnitine + CO2 + Succinate; tissue kidney; activated by Fe2+